Pathway: heme O biosynthesis
Organism: Pseudomonas entomophila (strain DSM 28517 / CCUG 61470 / CECT 7985 / L48)

Class: Porphyrin-containing compound metabolism

Sub-pathway: heme O from protoheme
Step 1 of 1: Protoheme IX farnesyltransferase 1, gene cyoE1 (PSEEN0064), UniProt Q1IGZ4, EC 2.5.1.141
  heme b + (2E,6E)-farnesyl diphosphate + H2O = Fe(II)-heme o + diphosphate [RHEA:28070]
  Location: Cell inner membrane; Multi-pass membrane protein
  Evidence for the pathway: by sequence model
Step 1 of 1: Protoheme IX farnesyltransferase 2, gene cyoE2 (PSEEN0960), UniProt Q1IEP0, EC 2.5.1.141
  heme b + (2E,6E)-farnesyl diphosphate + H2O = Fe(II)-heme o + diphosphate [RHEA:28070]
  Location: Cell inner membrane; Multi-pass membrane protein
  Evidence for the pathway: by sequence model
